Organism: Homo sapiens
Location: Nucleus; Membrane; Multi-pass membrane protein (Potential); Golgi apparatus; Endoplasmic reticulum
Specific function: Seems to act as a chloride ion channel
Domains: MCLC (PF05934)

Associated metabolites:
Chloride ion

References:
PMID 15489334, PMID 16710414, PMID 18669648, PMID 18691976, PMID 17081983, PMID 17924679, PMID 19413330, PMID 9872452, PMID 11279057

Protein: Chloride channel CLIC-like protein 1 (gene CLCC1, UniProt Q96S66, HMDBP08181, locus 1p13.3); also called Mid-1-related chloride channel protein 1